MNXR104273: Sarcosine exchange

Reaction: sarcosine [side 1] = sarcosine [side 2]
Mass and charge balanced. Transport between compartments.
Compounds:
- sarcosine (MNXM300; chebi:57433), C3H7NO2, charge 0, SMILES C[NH2+]CC(=O)[O-]

The same reaction in each source database:
- BiGG EX_sarcs_e (Sarcosine exchange): Sarcosine C3H7NO2 [model boundary] = Sarcosine C3H7NO2 [extracellular]
- BiGG SARCStex (Sarcosine transport (extracellular to cytosol)): Sarcosine C3H7NO2 [cytosol] = Sarcosine C3H7NO2 [extracellular]
- BiGG SARCStm (Sarcosine transport (mitochondrial)): Sarcosine C3H7NO2 [mitochondrion] = Sarcosine C3H7NO2 [cytosol]
- BiGG SARCStp (Sarcosine transport (peroxisomal)): Sarcosine C3H7NO2 [peroxisome] = Sarcosine C3H7NO2 [cytosol]
- VMH SARCStex: Sarcosine [extracellular] => Sarcosine [cytosol]
- VMH SARCStm: Sarcosine [cytosol] => Sarcosine [mitochondrion]
- VMH SARCStp: Sarcosine [cytosol] => Sarcosine [peroxisome]
